GPNMB
Organism: Homo sapiens
Identifier: Q14956
Protein name: Transmembrane glycoprotein NMB

Regulation collected from pathway and interaction resources:
- ADAM10 (Disintegrin and metalloproteinase domain-containing protein 10) acts on GPNMB [CellTalkDB; PMID 26581806]
- EGFR (Epidermal growth factor receptor) acts on GPNMB [DIP, REACH; PMID 26751287]
- MITF (Microphthalmia-associated transcription factor) induces transcription of GPNMB [ARACNe-GTEx, PAZAR, TFactS, TRRUST, DoRothEA confidence A; PMID 18983539, 19067971, 1999537]
- TP53 (Cellular tumor antigen p53) induces transcription of GPNMB [DoRothEA-A, ExTRI, GEREDB, HTRI, HTRIdb, TRRUST, DoRothEA confidence A; PMID 15684612, 17845721]
- MSX2 (Homeobox protein MSX-2) induces transcription of GPNMB [NTNU.Curated; PMID 21503878]
- TFE3 (Transcription factor E3) induces transcription of GPNMB [ExTRI, GOA; PMID 21209915]
- hsa-miR-508-5p targets the mRNA of GPNMB [miRTarBase; PMID 27003587]
- Binding partners, no direction known: SMAD4 [HPRD, SPIKE; PMID 15231748, 16189514]

Intercellular roles and location: adhesion, cell surface, intracellular, plasma membrane, plasma membrane transmembrane, transmembrane